Pathway figure: Targeting the Interleukin-23/Interleukin-17 Inflammatory Pathway: Successes and Failures in the Treatment of Axial Spondyloarthritis
Paper: Targeting the Interleukin-23/Interleukin-17 Inflammatory Pathway: Successes and Failures in the Treatment of Axial Spondyloarthritis. Runsheng Wang, et al. Front Immunol. 2021;12:715510. PMC8446672, F1
Automatic matches of the figure's words to Homo sapiens gene names (unchecked): IL23R, JAK2, STAT3, TYK2, IRF4

Caption: Interleukin-23/interleukin-17 pathway. (A) IL-23 is essential for differentiation of TH17 cells and production of IL-17 cytokine. (B) IL-17 cytokine can be produced by other immune cells. IL, interleukin; IL-23R, interleukin-23 receptor; IL-12Rβ, interleukin-12 receptor beta; IL-6R, interleukin-6 receptor; TGFβ, transforming growth factor beta; TGFβ-R, transforming growth factor beta receptor; IL-1R, interleukin-1 receptor; JAK2, Janus kinase 2; TYK2, tyrosine kinase 2; RORγt, retinoid-related orphan receptor gamma t; receptor- STAT3, signal transducer and activator of transcription 3; IRF4, interferon regulatory factor 4; NK cell, natural killer cell; ILC, innate lymphoid cell; MAIT, mucosal associated invariant T cells.
